Pygm (MGI:MGI:97830)
Organism: Mus musculus
Type: Gene Ontology causal activity model

Annotated activities:
- Pygm has glycogen phosphorylase activity; occurs in skeletal muscle tissue [direct assay: PMID 11785984]
- Pygm has glycogen phosphorylase activity [direct assay: PMID 17689562]
- Pygm has glycogen phosphorylase activity; occurs in myotube [mutant phenotype: PMID 17689562]
- Pygm acts causally upstream of or within glycogen catabolic process (occurs in myotube) [mutant phenotype: PMID 17689562]
- Pygm acts causally upstream of or within glycogen catabolic process [direct assay: PMID 17689562]
Other statements:
- Pygm (located in Z disc) [sequence orthology: GO_REF:0000008]